MNXR154294: Acyl-CoA: diacylglycerol acyltransferase (14:0/20:4(5Z,8Z,11Z,14Z)/16:1(9Z))

Reaction: 1,2-Diacyl-sn-glycerol(14:0/20:4(5Z,8Z,11Z,14Z)) + (9Z)-hexadecenoyl-CoA = Triacylglycerol (14:0/20:4(5Z,8Z,11Z,14Z)/16:1(9Z)) + CoA
Not balanced or not checked.
Compounds:
- 1,2-Diacyl-sn-glycerol(14:0/20:4(5Z,8Z,11Z,14Z)) (MNXM1091507; biggM:12dgr140204n6)
- (9Z)-hexadecenoyl-CoA (MNXM1364251; chebi:61540), C37H60N7O17P3S, charge -4, SMILES CCCCCC/C=C\CCCCCCCC(=O)SCCNC(=O)CCNC(=O)[C@H](O)C(C)(C)COP(=O)([O-])OP(=O)([O-])OC[C@H]1O[C@@H](N2C=NC3=C2N=CN=C3N)[C@H](O)[C@@H]1OP(=O)([O-])[O-]
- Triacylglycerol (14:0/20:4(5Z,8Z,11Z,14Z)/16:1(9Z)) (MNXM1094161; biggM:tag140204n61619Z)
- CoA (MNXM727276; chebi:57287), C21H32N7O16P3S, charge -4, SMILES CC(C)(COP(=O)([O-])OP(=O)([O-])OC[C@H]1O[C@@H](N2C=NC3=C2N=CN=C3N)[C@H](O)[C@@H]1OP(=O)([O-])[O-])[C@@H](O)C(=O)NCCC(=O)NCCS

The same reaction in each source database:
- BiGG ACOADAGAT_MYRS_ARA_HDE_c (Acyl-CoA: diacylglycerol acyltransferase (14:0/20:4(5Z,8Z,11Z,14Z)/16:1(9Z))): Coenzyme A + Triacylglycerol (14:0/20:4(5Z,8Z,11Z,14Z)/16:1(9Z)) = Hexadecenoyl-CoA (n-C16:1CoA) + 1,2-Diacyl-sn-glycerol(14:0/20:4(5Z,8Z,11Z,14Z))
